Regulon: DVU2956 regulon
Species: Desulfovibrio magneticus RS-1
Database: RegPrecise 3
Regulator family: Fis
Regulator locus tag: DMR_40130
Regulog: DVU2956 - Desulfovibrionales
Regulator type: Transcription factor
Size: 9 genes in 1 operons
Method: comparative genomics reconstruction; positions are relative to the first gene's start codon

Regulated operons:
Operon DMR_40120-DMR_40110-DMR_40100-DMR_40090-DMR_40080-DMR_40070-DMR_40060-DMR_40050-DMR_40040
  Sites: GCGGCAAAAATTTGCCGC at -346 (score 6.4); ACGGCAAAAATTTGCCGC at -220 (score 6.3); GCGGCGAATGTTTGCCGT at -199 (score 5.5)
  DMR_40120: TSUP family protein
  DMR_40110: hypothetical membrane protein
  DMR_40100: PAS modulated sigma54 specific transcriptional regulator, Fis family
  DMR_40090: hypothetical protein
  DMR_40080: Signal transduction histidine kinase
  DMR_40070: response regulator receiver protein
  DMR_40060: hypothetical protein
  DMR_40050: Response regulator containing CheY-like receiver, AAA-type ATPase, and DNA-binding domains
  DMR_40040: response regulator receiver sensor signal transduction histidine kinase
